Pathway figure: The mechanism of extracellular vesicles (EVs) release differs among different types of EV
Paper: Tumor-Derived Apoptotic Vesicles: With Death They Do Part. Morad-Remy Muhsin-Sharafaldine, et al. Front Immunol. 2018;9:957. PMC5952256, F1
Text mining of the figure suggests these Homo sapiens genes: SAMD9L, ARF6, PAK2, LIMK1

Caption: The mechanism of extracellular vesicles (EVs) release differs among different types of EV. Exosomes are secreted via the endosomal pathway, starting with the inward invagination of the cell membrane forming an early endosome. In later stages, further invagination of the endosome leads to the formation of intraluminal vesicles (ILV) and this late endosome is now referred to as a multivesicular body [MVB; Ref. (, )]. The MVB can either be targeted for cellular destruction/recycling by lysosomes or it may fuse with the cell membrane thus releasing ILV as exosomes. Proteins involved in exosomal machinery include the endosomal sorting complexes required for transport (ESCRT), tetraspanins (such as CD9), ALG-2-interacting protein X (Alix), and tumor susceptibility gene 101 [TSG101; Ref. ()]. Microvesicles (MV) and apoptotic vesicles (ApoV) are secreted via the direct outward budding of the cell membrane. Cellular activation or apoptosis results in an increased influx of calcium ions (Ca2+) which triggers proteases, such as calpain or gelsolin (). These activated proteases lead to cytoskeletal disruption. ADP-ribosylation factor-6 (ARF-6) initiates a signaling cascade eventually activating the Rho-associated protein kinase (ROCK) signaling pathway which in turn activates myosin light-chain (MLC) kinases that activates and phosphorylates MLC that would initiate blebbing eventually leading to ApoV/MV release (, ). Apoptosis initiation also activates apoptotic enzymes known as caspases. Caspase-3 can cleave ROCK transforming it into a constitutive truncated form which then enhances the phosphorylation and activation of MLC that leads to ApoV shedding (). Caspase-3-mediated blebbing can also act on other blebbing-mediated proteins, such as LIM domain kinase 1 (LIMK1) or p21-activated kinase (PAK2); reviewed in Ref. ().
